Type: complex
Organism: Homo sapiens

Targets:
- [this complex] down-regulates the activity of 80S_cytosolic_ribosome (complex) by binding. PMID 28368393
- [this complex] up-regulates the quantity of protein polypeptide chain (small molecule) by chemical modification. PMID 29735640

Regulator: Translation release factor ERF1-ERF3
Identifier: SIGNOR-C494
Members: GTP, GSPT1, ETF1